Fig7fast (Virtual Cell model, repository mjohn218/NIMBioS-Data)

cloned from 'CSHL 2012 Exercise 7' owned by user ion
cloned from 'CSH_2010_circadian_clock_ODEonly' owned by user les
cloned from 'CSH_2010_circadian_clock' owned by user boris
Minimal model of circadian clock, Vilar et al., PNAS (2002)

Compartments: EC; cell; PM

Species
- C [PM]: initial 824.198
- A [cell]: initial 3.96565
- AC [PM]: initial 0
- B [cell]: initial 3.96565
- BC [PM]: initial 0
- CABC [PM]: initial 0
- AB [cell]: initial 0
- BAC [PM]: initial 0
- ABC [PM]: initial 0

Reactions
1. r1: A [cell] + C [PM] <=> AC [PM]
   rate = (((Kf * A) * C) - (Kr * AC))
   with Kf = konAC s-1.uM-1, Kr = koffAC s-1
   in PM
2. r0: B [cell] + C [PM] <=> BC [PM]
   rate = (((Kf * B) * C) - (Kr * BC))
   with Kf = mathematicakonBC s-1.uM-1, Kr = koffBC s-1
   in PM
3. r2: AC [PM] + BC [PM] <=> CABC [PM]
   rate = (((Kf * AC) * BC) - (Kr * CABC))
   with Kf = ((konAB * (10.0 ^ 6.0) * convLtoum3 / NA) / (2.0 * commonsigma)) um2.s-1.molecules-1, Kr = koffAB s-1
   in PM
4. r3: A [cell] + B [cell] <=> AB [cell]
   rate = (((Kf * A) * B) - (Kr * AB))
   with Kf = konAB s-1.uM-1, Kr = koffAB s-1
   in cell
5. r4: AB [cell] + C [PM] <=> ABC [PM]
   rate = (((Kf * AB) * C) - (Kr * ABC))
   with Kf = mathematicakonBC s-1.uM-1, Kr = koffBC s-1
   in PM
6. r5: AB [cell] + C [PM] <=> BAC [PM]
   rate = (((Kf * AB) * C) - (Kr * BAC))
   with Kf = konAC s-1.uM-1, Kr = koffAC s-1
   in PM
7. r6: BAC [PM] + C [PM] <=> CABC [PM]
   rate = (((Kf * BAC) * C) - (Kr * CABC))
   with Kf = ((mathematicakonBC * (10.0 ^ 6.0) * convLtoum3 / NA) / commonsigma) um2.s-1.molecules-1, Kr = koffBC s-1
   in PM
8. r7: ABC [PM] + C [PM] <=> CABC [PM]
   rate = (((Kf * ABC) * C) - (Kr * CABC))
   with Kf = ((konAC * (10.0 ^ 6.0) * convLtoum3 / NA) / commonsigma) um2.s-1.molecules-1, Kr = koffAC s-1
   in PM
9. r8: BC [PM] + A [cell] <=> ABC [PM]
   rate = (((Kf * BC) * A) - (Kr * ABC))
   with Kf = (konAB / 2.0) s-1.uM-1, Kr = koffAB s-1
   in PM
10. r9: AC [PM] + B [cell] <=> BAC [PM]
   rate = (((Kf * AC) * B) - (Kr * BAC))
   with Kf = (konAB / 2.0) s-1.uM-1, Kr = koffAB s-1
   in PM

Parameters
common_delta_A = 1 s-1; DA = 27.7 um2.s-1; DB = 39 um2.s-1; DC = 0.8 um2.s-1; commonsigma = 0.001 um; konAB = ((10.0 ^ 5.0) * (10.0 ^  - 6.0)) uM-1.s-1; koffAB = 0.1 s-1; konAC = (((10.0 ^ 5.0) * (10.0 ^  - 6.0)) / 2.0) uM-1.s-1; koffAC = (2.0 * (10.0 ^  - 3.0)) s-1; konBC = ((4.4 * (10.0 ^ 5.0)) * (10.0 ^  - 6.0)) uM-1.s-1; koffBC = 0.035 s-1; NA = (6.022 * (10.0 ^ 23.0)) 1
convLtoum3 = (10.0 ^ 15.0) 1; mathematicakonBC = (((10.0 ^ 5.0) * (10.0 ^  - 6.0)) / 2.0) uM-1.s-1